# CyclinD3-CDK4-CDK6-p21 complex

Organism: Homo sapiens

## Subunits
G1/S-specific cyclin-D3 (CCND3, UniProt P30281). Regulatory component of the cyclin D3-CDK4 (DC) complex that phosphorylates and inhibits members of the retinoblastoma (RB) protein family including RB1 and regulates the cell-cycle during G(1)/S transition. Phosphorylation of RB1 allows dissociation of the transcription factor E2F from the RB/E2F complex and the subsequent transcription of E2F target genes which are responsible for the progression through the G(1) phase. Hypophosphorylates RB1 in early G(1) phase. Cyclin D-CDK4 complexes are major integrators of various mitogenenic and antimitogenic signals. Also substrate for SMAD3, phosphorylating SMAD3 in a cell-cycle-dependent manner and repressing its transcriptional activity. Component of the ternary complex, cyclin D3/CDK4/CDKN1B, required for nuclear translocation and activity of the cyclin D-CDK4 complex.
Cyclin-dependent kinase 4 (CDK4, UniProt P11802), EC 2.7.11.22. Ser/Thr-kinase component of cyclin D-CDK4 (DC) complexes that phosphorylate and inhibit members of the retinoblastoma (RB) protein family including RB1 and regulate the cell-cycle during G(1)/S transition. Phosphorylation of RB1 allows dissociation of the transcription factor E2F from the RB/E2F complexes and the subsequent transcription of E2F target genes which are responsible for the progression through the G(1) phase. Hypophosphorylates RB1 in early G(1) phase. Cyclin D-CDK4 complexes are major integrators of various mitogenenic and antimitogenic signals. Also phosphorylates SMAD3 in a cell-cycle-dependent manner and represses its transcriptional activity. Component of the ternary complex, cyclin D/CDK4/CDKN1B, required for nuclear translocation and activity of the cyclin D-CDK4 complex.
Cyclin-dependent kinase 6 (CDK6, UniProt Q00534), EC 2.7.11.22. Serine/threonine-protein kinase involved in the control of the cell cycle and differentiation; promotes G1/S transition. Phosphorylates pRB/RB1 and NPM1. Interacts with D-type G1 cyclins during interphase at G1 to form a pRB/RB1 kinase and controls the entrance into the cell cycle. Involved in initiation and maintenance of cell cycle exit during cell differentiation; prevents cell proliferation and regulates negatively cell differentiation, but is required for the proliferation of specific cell types (e.g. erythroid and hematopoietic cells). Essential for cell proliferation within the dentate gyrus of the hippocampus and the subventricular zone of the lateral ventricles. Required during thymocyte development. Promotes the production of newborn neurons, probably by modulating G1 length. Promotes, at least in astrocytes, changes in patterns of gene expression, changes in the actin cytoskeleton including loss of stress fibers, and enhanced motility during cell differentiation. Prevents myeloid differentiation by interfering with RUNX1 and reducing its transcription transactivation activity, but promotes proliferation of normal myeloid progenitors. Delays senescence. Promotes the proliferation of beta-cells in pancreatic islets of Langerhans. May play a role in the centrosome organization during the cell cycle phases (PubMed:23918663).
Cyclin-dependent kinase inhibitor 1 (CDKN1A, UniProt P38936). May be involved in p53/TP53 mediated inhibition of cellular proliferation in response to DNA damage. Binds to and inhibits cyclin-dependent kinase activity, preventing phosphorylation of critical cyclin-dependent kinase substrates and blocking cell cycle progression. Functions in the nuclear localization and assembly of cyclin D-CDK4 complex and promotes its kinase activity towards RB1. At higher stoichiometric ratios, inhibits the kinase activity of the cyclin D-CDK4 complex. Inhibits DNA synthesis by DNA polymerase delta by competing with POLD3 for PCNA binding (PubMed:11595739).